7-hydroxycoumarin glucuronide
Homo sapiens, Comparative Toxicogenomics Database, MeSH C039928

Interactions in context:
- 7-hydroxycoumarin glucuronide inhibits the reaction [SLC22A8 protein results in increased uptake of 6-carboxyfluorescein] (PMID 39481674)
- Probenecid inhibits the reaction [SLC22A8 protein results in increased uptake of 7-hydroxycoumarin glucuronide] (PMID 39481674)
- SLC22A8 protein results in increased uptake of 7-hydroxycoumarin glucuronide (PMID 39481674)
- UGT2B15 protein results in increased abundance of 7-hydroxycoumarin glucuronide (PMID 7835232)
